17beta-(Acetylthio)estra-1,3,5(10)-trien-3-ol acetate
KEGG compound C14955

Properties
Formula: C22H28O3S
Exact mass: 372.1759
Mol weight: 372.5209

Cross-references
PubChem: 17395953
ChEBI: 79479
NIKKAJI: J2.790.785G
